Organism: Homo sapiens
Location: Cell membrane; Cytoplasm; Cytoplasm; Peripheral membrane protein; Secreted; cytoskeleton
General function: Involved in calcium ion binding
Specific function: Calcium-binding protein. Has antimicrobial activity towards bacteria and fungi. Important for resistance to invasion by pathogenic bacteria. Up-regulates transcription of genes that are under the control of NF-kappa-B. Plays a role in the development of endotoxic shock in response to bacterial lipopolysaccharide (LPS). Promotes tubulin polymerization. Promotes phagocyte migration and infiltration of granulocytes at sites of wounding. Plays a role as pro- inflammatory mediator in acute and chronic inflammation and up- regulates the release of IL8 and cell-surface expression of ICAM1. Extracellular calprotectin binds to target cells and promotes apoptosis. Antimicrobial and proapoptotic activity is inhibited by zinc ions
Domains: S_100 (PF01023)

Associated metabolites
Calcium

Gene Ontology
Function: cation binding; calcium ion binding; binding; metal ion binding; ion binding

References
PMID 14702039, PMID 15489334, PMID 16710414, PMID 1286667, PMID 3561500, PMID 3313057, PMID 3405210, PMID 2039599, PMID 8619876, PMID 8423249, PMID 1326551, PMID 7849642, PMID 7695842, PMID 9083090, PMID 15331440, PMID 15598812, PMID 16258195, PMID 18786929, PMID 19087201, PMID 19122197, PMID 10771424, PMID 17553524

Protein: Protein S100-A8 (gene S100A8, UniProt P05109, HMDBP01887, locus 1q21); also called CFAG, Calgranulin-A, Calprotectin L1L subunit, Cystic fibrosis antigen, Leukocyte L1 complex light chain, MRP-8, Migration inhibitory factor-related protein 8, S100 calcium-binding protein A8, Urinary stone protein band A, p8